MNXR147894: ATP:Caldesmon phosphotransferase (Ca2+/calmodulin-dependent)

Reaction: Caldesmon + ATP = ADP + Caldesmon phosphate
Not balanced or not checked.
Compounds:
- Caldesmon (MNXM16501; keggC:C00759)
- ATP (MNXM3; chebi:30616), C10H12N5O13P3, charge -4, SMILES NC1=NC=NC2=C1N=CN2[C@@H]1O[C@H](COP(=O)([O-])OP(=O)([O-])OP(=O)([O-])[O-])[C@@H](O)[C@H]1O
- ADP (MNXM40333; chebi:456216), C10H12N5O10P2, charge -3, SMILES NC1=NC=NC2=C1N=CN2[C@@H]1O[C@H](COP(=O)([O-])OP(=O)([O-])[O-])[C@@H](O)[C@H]1O
- Caldesmon phosphate (MNXM732435; seedM:cpd11800)
EC numbers: 2.7.11.17 (calcium/calmodulin-dependent protein kinase)

The same reaction in each source database:
- ModelSEED rxn06269 (ATP:Caldesmon phosphotransferase (Ca2+/calmodulin-dependent); R02884): ATP + Caldesmon = ADP + Caldesmon phosphate
